An enzyme class
Reactions measured:
- ATP + n RNA (poly(A)) <-> Diphosphate + n+1 RNA (poly(A))
- ATP + RNA (poly(A)) <-> Diphosphate + RNA (poly(A))
- UTP + RNA <-> Diphosphate + RNA
- ATP + RNA <-> Diphosphate + RNA-3'-adenine ribonucleotide

EC 2.7.7.19, polynucleotide adenylyltransferase (SABIO-RK enzyme)
Other names: poly(A) hydrolase; ATP:polynucleotide adenylyltransferase; NTP polymerase; RNA adenylating enzyme; AMP polynucleotidylexotransferase; ATP-polynucleotide adenylyltransferase; ATP:polynucleotidylexotransferase; poly(A) polymerase; poly(A) synthetase; polyadenylate nucleotidyltransferase; polyadenylate polymerase; polyadenylate synthetase; polyadenylic acid polymerase; polyadenylic polymerase; terminal riboadenylate transferase; RNA formation factors, PF1; adenosine triphosphate:ribonucleic acid adenylyltransferase
Class: Transferases > Transferring phosphorous-containing groups > Nucleotidyltransferases